Coumestrol
Mus musculus, Comparative Toxicogenomics Database, MeSH D003375

Coumestrol results in increased expression of protein:
- Hsp90b1, Hspa1a (PMID 12460799)
- Esr2 (PMID 21708076)
- Sod2 (PMID 23526725)

Coumestrol binds to protein:
- Esr1 (PMID 11162928)
- Esr2 (PMID 19913605)

Coumestrol results in increased expression of protein alternative form:
- Esr2 (PMID 27634370)

Interactions in context:
- ESR2 protein affects the reaction [Coumestrol results in increased expression of SOD2 protein] (PMID 23526725)
- ESR2 protein affects the susceptibility to Coumestrol (PMID 23526725)
- Coumestrol inhibits the reaction [Lipopolysaccharides results in increased expression of IL6 protein] (PMID 21708076)
- Coumestrol inhibits the reaction [Estradiol results in increased expression of PGR protein] (PMID 11368421)
- Fulvestrant inhibits the reaction [Coumestrol results in increased expression of SOD2 protein] (PMID 23526725)
- SOD2 protein affects the susceptibility to Coumestrol (PMID 23526725)
- Coumestrol inhibits the reaction [Lipopolysaccharides results in increased expression of TNF protein] (PMID 21708076)

Effects on cell and tissue processes:
- Coumestrol inhibits the reaction [Hydrogen Peroxide affects cell death in response to hydrogen peroxide], in Myoblasts, Cell Line (PMID 23526725)
- Fulvestrant inhibits the reaction [Coumestrol inhibits the reaction [Hydrogen Peroxide affects cell death in response to hydrogen peroxide]], in Myoblasts, Cell Line (PMID 23526725)
- Coumestrol affects negative regulation of cell population proliferation, in Myoblasts, Cell Line (PMID 23526725)
- ESR2 protein affects the reaction [Coumestrol affects negative regulation of cell population proliferation], in Myoblasts, Cells, Cultured (PMID 23526725)
- Fulvestrant inhibits the reaction [Coumestrol affects negative regulation of cell population proliferation], in Myoblasts, Cell Line (PMID 23526725)
- SOD2 protein affects the reaction [Coumestrol affects negative regulation of cell population proliferation], in Myoblasts, Cell Line (PMID 23526725)
